Fkrp mouse PMID:23817215
Organism: Mus musculus
Type: Gene Ontology causal activity model
Gene products: Fkrp

Activities in causal order:
1. activity of Fkrp [PMID 23817215]
   occurs in: cardiac myofibril [PMID 23817215]
   is causally upstream of or within step 2 (glycoprotein biosynthetic process) [PMID 23817215]

2. glycoprotein biosynthetic process

3. activity of Fkrp [PMID 23817215]
   occurs in: skeletal muscle myofibril [PMID 23817215]
   is causally upstream of or within step 4 (glycoprotein biosynthetic process) [PMID 23817215]

4. glycoprotein biosynthetic process

5. activity of Fkrp [PMID 23817215]
   occurs in: muscle cell [PMID 23817215]

6. activity of Fkrp [PMID 23817215]
   occurs in: Golgi apparatus [PMID 23817215]

7. activity of Fkrp [PMID 23817215]
   occurs in: striated muscle cell [PMID 23817215]

8. activity of Fkrp [PMID 23817215]
   is causally upstream of or within creatine metabolic process [PMID 23817215]

9. activity of Fkrp [PMID 23817215]
   is causally upstream of or within neuromuscular process [PMID 23817215]